LPAR1: pathway-derived functional interactions
Reactome functional interaction network. Organism: Homo sapiens.

LPAR1 acts on [activation, same complex, shared input] GNAI1, GNAI2, GNAI3, GNB1, GNG2.
LPAR1 acts on [activation] CASP3, CXCL8, EGFR, FOS, GAB1, GNA12, GNA13, GNAO1, GNAZ, LYN, NFKB1, NFKBIA, PIK3CB, PIK3R1, PLD2, PTK2, PTK2B, RELA.
LPAR1 acts on and is acted on by [activation, expression control] JUN.
LPAR1 is acted on by [catalysis, shared input] CYSLTR1, CYSLTR2.
LPAR1 is acted on by [expression control] GATA2.
LPAR1 is functionally linked, without direction, to [same complex, shared input] GNA11, GNA14, GNA15, GNAQ, GNAT3.
LPAR1 is functionally linked, without direction, to [same reaction] PRKCD.
LPAR1 is inhibited by (-) [inhibition] GPSM1, GPSM3.